col15a1b (ZFIN:ZDB-GENE-070912-689)
Organism: Danio rerio
Type: Gene Ontology causal activity model

Annotated activities:
- col15a1b acts causally upstream of or within regulation of motor neuron axon guidance [mutant phenotype: PMID 26937007]
- col15a1b acts causally upstream of or within eye development [mutant phenotype: PMID 20549708]